Smoothened (SMO) activation by cholesterol triggers a signaling that promotes GLI1 transcription activator activity and inhibits the smoothened signaling inhibitor GPR161 (Human).
Organism: Homo sapiens
Type: Gene Ontology causal activity model

Steps, upstream to downstream:
1. G protein-coupled receptor activity, enabled by SMO [direct assay: PMID 31168089]
   input: GNAI1 [PMID 31168089]
   occurs in: non-motile cilium membrane [PMID 22072986]
   part of: smoothened signaling pathway [PMID 31168089]
   small-molecule activator (+): cholesterol
   directly positively regulates (+) step 2 (GNAI1 G protein activity) [direct assay: PMID 31168089]
   indirectly negatively regulates (-) step 7 (GPR161 G protein-coupled receptor activity) [direct assay: PMID 31168089]
   indirectly positively regulates (+) step 4 (MAPK1 protein serine/threonine kinase activity) [direct assay: PMID 31168089]
2. G protein activity, enabled by GNAI1 [direct assay: PMID 33762731]
   occurs in: cytoplasmic side of plasma membrane [PMID 12135370]
   part of: adenylate cyclase-inhibiting G protein-coupled receptor signaling pathway [PMID 34239069]
   directly negatively regulates (-) step 3 (ADCY3 adenylate cyclase activity) [direct assay: PMID 33762731]
3. adenylate cyclase activity, enabled by ADCY3 [sequence similarity: GO_REF:0000024]
   occurs in: non-motile cilium membrane [PMID 29311635]
   output: 3',5'-cyclic AMP [GO_REF:0000024]
   part of: adenylate cyclase-activating G protein-coupled receptor signaling pathway [GO_REF:0000024]
4. protein serine/threonine kinase activity, enabled by MAPK1 [direct assay: PMID 35831023]
   input: GLI1 [PMID 35831023]
   part of: positive regulation of smoothened signaling pathway [PMID 35831023]
   directly negatively regulates (-) step 5 (SUFU protein sequestering activity) [direct assay: PMID 35831023]
5. protein sequestering activity, enabled by SUFU [direct assay: PMID 10559945]
   input: GLI1 [PMID 10559945]
   occurs in: cytoplasm [PMID 10559945]
   part of: negative regulation of smoothened signaling pathway [PMID 10559945]
   directly negatively regulates (-) step 6 (GLI1 DNA-binding transcription activator activity, RNA polymerase II-specific) [direct assay: PMID 10559945]
6. DNA-binding transcription activator activity, RNA polymerase II-specific, enabled by GLI1 [direct assay: PMID 10559945]
   occurs in: nucleus [PMID 10559945]
   part of: smoothened signaling pathway [PMID 10559945]
7. G protein-coupled receptor activity, enabled by GPR161 [direct assay: PMID 38326651]
   input: GNAS [PMID 38326651]
   occurs in: non-motile cilium membrane [PMID 40384633]
   part of: adenylate cyclase-activating G protein-coupled receptor signaling pathway (part of negative regulation of smoothened signaling pathway) [PMID 38326651]
8. protein sequestering activity, enabled by SMO [direct assay: PMID 39138140]
   input: PRKACA [PMID 39138140]
   occurs in: non-motile cilium membrane [PMID 22072986]
   part of: smoothened signaling pathway [PMID 39138140]
   directly negatively regulates (-) step 9 (PRKACA cAMP-dependent protein kinase activity) [direct assay: PMID 39138140]
9. cAMP-dependent protein kinase activity, enabled by PRKACA [direct assay: PMID 16705181]
   part of: negative regulation of smoothened signaling pathway [PMID 16705181]
   small-molecule activator (+): 3',5'-cyclic AMP

Gene products: ADCY3, GLI1, GNAI1, GNAS, GPR161, MAPK1, PRKACA, SMO, SUFU